Congenital Bile Acid Synthesis Defect Type III
Source: PathBank, through Pathway Commons. Organism: Homo sapiens.
Genes (16): ACOX2, AKR1C4, AKR1D1, BAAT, CH25H, CYP27A1, CYP39A1, CYP46A1, CYP7A1, CYP7B1, CYP8B1, HSD17B4, HSD3B7, LIPA, SCP2, SLC27A5
Small molecules (51): (24S)-24-hydroxycholesterol; (25R)-cholest-5-ene-3beta,26-diol; 24R-cholest-5-en-3beta,7-alpha,24-triol; 25-hydroxycholesterol; 3alpha,7alpha,12alpha,24-tetrahydroxy-5beta-cholestan-26-oyl-CoA; 3alpha,7alpha,12alpha-trihydroxy-24-oxo-5beta-cholestan-26-oyl-CoA; 3alpha,7alpha,12alpha-trihydroxy-5beta-cholest-24-en-26-oyl-CoA; 3alpha,7alpha,12alpha-trihydroxy-5beta-cholestan-26-al; 3alpha,7alpha,12alpha-trihydroxy-5beta-cholestan-26-oic acid; 3alpha,7alpha,24-trihydroxy-5beta-cholestan-26-oyl-CoA; 3alpha,7alpha-dihydroxy-5beta-cholest-24-enoyl-CoA; 3alpha,7alpha-dihydroxy-5beta-cholestan-26-al; 3alpha,7alpha-dihydroxy-5beta-cholestan-26-oic acid; 3alpha,7alpha-dihydroxy-5beta-cholestan-26-oyl-CoA; 3beta,7alpha-Dihydroxy-5-cholestenoate; 3beta-hydroxycholest-5-en-26-oic acid; 5beta-cholestane-3alpha,7alpha,12alpha,26-tetrol; 5beta-cholestane-3alpha,7alpha,12alpha-triol; 5beta-cholestane-3alpha,7alpha,26-triol; 5beta-cholestane-3alpha,7alpha-diol; 5beta-cyprinol sulfate; 7 α,26-Dihydroxy-4-cholesten-3-one; 7alpha,12alpha-dihydroxy-5beta-cholestan-3-one; 7alpha,12alpha-dihydroxycholest-4-en-3-one; 7alpha,25-dihydroxycholesterol; 7alpha,26-dihydroxycholesterol; 7alpha-hydroxy-3-oxo-4-cholestenoic acid; 7alpha-hydroxy-5beta-cholestan-3-one; 7alpha-hydroxycholest-4-en-3-one; 7alpha-hydroxycholesterol; ATP; CE(22:2(13Z,16Z)); Coenzyme A; acceptor; chenodeoxycholic acid; chenodeoxycholoyl-CoA; cholesterol; cholic acid; choloyl-CoA; diphosphate(4-); electron donor; glycine; glycochenodeoxycholic acid; glycocholate; hexadecanoic acid; hydrogen acceptor; hydrogen donor; propionyl-CoA; taurine; taurochenodeoxycholic acid; taurocholic acid
Pathway Commons derived these pairs by rule from the database's reactions. Any PMIDs belong to those reactions, and may not test the pair.

Binary relations derived from the pathway's reactions:
ACOX2 catalyses a step that precedes the step catalysed by HSD17B4 [PMID 8387517, 8902629, 8943006, 9089413, 9271077, 10709654 and 3 more].
AKR1C4 catalyses a step that precedes the step catalysed by CYP27A1.
AKR1D1 catalyses a step that precedes the step catalysed by AKR1C4 [PMID 7508385, 11158055, 12543708, 12604236, 18624455]; CYP8B1.
BAAT catalyses a step that precedes the step catalysed by SLC27A5 [PMID 2037576, 8034703, 9153233, 10092594, 10479480, 10578051 and 18 more].
CYP27A1 catalyses a step that precedes the step catalysed by CYP7B1 [PMID 8443234, 8496670, 9215552, 9660774, 10588945, 11408283 and 8 more]; SLC27A5.
CYP46A1 catalyses a step that precedes the step catalysed by CYP39A1 [PMID 10377398, 10748047, 11969205, 14640697].
CYP7A1 catalyses a step that precedes the step catalysed by HSD3B7 [PMID 2384150, 9802883, 10588945, 11067870, 12093894, 12543708 and 2 more].
CYP7B1 catalyses a step that precedes the step catalysed by CYP27A1, CYP7A1; HSD3B7 [PMID 2384150, 9802883, 10588945, 11067870, 12093894, 12543708 and 1 more].
CYP8B1 catalyses a step that precedes the step catalysed by AKR1D1 [PMID 1400444, 7508385, 10051404, 12543708].
HSD17B4 catalyses a step that precedes the step catalysed by ACOX2 [PMID 7775433, 10407780, 11181649]; SCP2 [PMID 1679347, 1703300, 7487879, 8188243, 8656081, 8902629 and 12 more].
HSD3B7 catalyses a step that precedes the step catalysed by CYP8B1 [PMID 1400444, 10051404, 11067870, 12679481].
LIPA catalyses a step that precedes the step catalysed by CYP46A1, CYP7A1, CYP7B1.
CE(22:2(13Z,16Z)) is consumed under control of LIPA.
Coenzyme A is consumed under control of SCP2, SLC27A5.
acceptor is consumed under control of ACOX2 [PMID 8387517].
glycine is consumed under control of BAAT [PMID 11980911].
3alpha,7alpha-dihydroxy-5beta-cholestan-26-oyl-CoA is consumed under control of ACOX2 [PMID 8387517, 8943006].
choloyl-CoA is consumed under control of BAAT, SLC27A5.
taurine is consumed under control of BAAT [PMID 10884298, 11980911].
cholesterol is consumed under control of CH25H [PMID 9852097]; CYP46A1 [PMID 10377398, 11969205, 14640697, 19286353]; CYP7A1 [PMID 1175606, 2384150, 7925343, 11013305, 12093894, 12543708 and 3 more]; CYP7B1 [PMID 2384150, 12093894, 12543708].
Each of cholic acid, diphosphate(4-) is consumed under control of SLC27A5.
Each of 3alpha,7alpha,12alpha-trihydroxy-5beta-cholestan-26-al, 3alpha,7alpha-dihydroxy-5beta-cholestan-26-al, 5beta-cholestane-3alpha,7alpha,26-triol is consumed under control of CYP27A1 [PMID 1708392, 9660774].
5beta-cholestane-3alpha,7alpha,12alpha-triol is consumed under control of CYP27A1 [PMID 1708392, 2019602, 7915755, 8827518, 9660774, 16278884].
Each of 3alpha,7alpha-dihydroxy-5beta-cholestan-26-oic acid, 3alpha,7alpha,12alpha-trihydroxy-5beta-cholestan-26-oic acid is consumed under control of SLC27A5 [PMID 10479480, 10749848, 11980911].
5beta-cholestane-3alpha,7alpha,12alpha,26-tetrol is consumed under control of CYP27A1 [PMID 1708392, 9210654, 9660774].
hydrogen donor is consumed under control of CH25H [PMID 9852097].
Each of 7alpha-hydroxycholesterol, 7alpha,26-dihydroxycholesterol is consumed under control of HSD3B7 [PMID 11067870, 12679481].
7alpha-hydroxycholest-4-en-3-one is consumed under control of CYP8B1 [PMID 1400444, 10051404].
7alpha,12alpha-dihydroxy-5beta-cholestan-3-one is consumed under control of AKR1C4 [PMID 11158055, 12543708].
7alpha-hydroxy-5beta-cholestan-3-one is consumed under control of AKR1C4 [PMID 11158055, 12543708]; AKR1D1.
3alpha,7alpha,12alpha-trihydroxy-24-oxo-5beta-cholestan-26-oyl-CoA is consumed under control of ACOX2; SCP2 [PMID 1703300, 10706581, 12543708].
Each of 3alpha,7alpha-dihydroxy-5beta-cholest-24-enoyl-CoA, 3alpha,7alpha,24-trihydroxy-5beta-cholestan-26-oyl-CoA, 3alpha,7alpha,12alpha-trihydroxy-5beta-cholest-24-en-26-oyl-CoA is consumed under control of HSD17B4 [PMID 8902629, 16766224].
3alpha,7alpha,12alpha,24-tetrahydroxy-5beta-cholestan-26-oyl-CoA is consumed under control of HSD17B4.
5beta-cholestane-3alpha,7alpha-diol is consumed under control of CYP27A1 [PMID 1708392, 2019602, 9660774, 11454857].
7alpha,12alpha-dihydroxycholest-4-en-3-one is consumed under control of AKR1D1 [PMID 7508385, 12543708].
chenodeoxycholoyl-CoA is consumed under control of BAAT [PMID 10817395, 10944470, 11454857, 11673457, 11980911]; SLC27A5.
(24S)-24-hydroxycholesterol is consumed under control of CYP39A1 [PMID 10748047].
25-hydroxycholesterol is consumed under control of CYP7B1 [PMID 9802883, 10588945, 18252231, 18855023, 19439420, 21214876].
(25R)-cholest-5-ene-3beta,26-diol is consumed under control of CYP27A1, CYP7A1, CYP7B1.
3beta-hydroxycholest-5-en-26-oic acid is consumed under control of CYP7B1.
3beta,7alpha-Dihydroxy-5-cholestenoate is consumed under control of HSD3B7.
CE(22:2(13Z,16Z)) is used to produce cholesterol, hexadecanoic acid.
Coenzyme A is used to produce 3alpha,7alpha,12alpha-trihydroxy-24-oxo-5beta-cholestan-26-oyl-CoA, 3alpha,7alpha-dihydroxy-5beta-cholestan-26-oyl-CoA, choloyl-CoA, propionyl-CoA.
acceptor is used to produce 3alpha,7alpha,12alpha-trihydroxy-5beta-cholest-24-en-26-oyl-CoA, electron donor.
glycine is used to produce Coenzyme A, glycochenodeoxycholic acid; glycocholate [PMID 3741411, 6884990, 10884298, 12239217, 12543708, 15026425].
3alpha,7alpha-dihydroxy-5beta-cholestan-26-oyl-CoA is used to produce 3alpha,7alpha-dihydroxy-5beta-cholest-24-enoyl-CoA [PMID 8387517, 8943006].
choloyl-CoA is used to produce ATP, Coenzyme A, cholic acid, glycocholate, taurocholic acid.
taurine is used to produce Coenzyme A, taurochenodeoxycholic acid, taurocholic acid.
cholesterol is used to produce (25R)-cholest-5-ene-3beta,26-diol, hydrogen acceptor; 7alpha-hydroxycholesterol [PMID 2384150, 12093894, 12543708]; (24S)-24-hydroxycholesterol [PMID 10377398, 11969205, 14640697]; 25-hydroxycholesterol [PMID 9852097].
cholic acid is used to produce chenodeoxycholic acid.
3alpha,7alpha,12alpha-trihydroxy-5beta-cholestan-26-al is used to produce 3alpha,7alpha,12alpha-trihydroxy-5beta-cholestan-26-oic acid [PMID 1591235, 1708392, 5723340, 5914340, 9660774].
5beta-cholestane-3alpha,7alpha,12alpha-triol is used to produce 5beta-cholestane-3alpha,7alpha,12alpha,26-tetrol [PMID 271969, 1591235, 1708392, 2019602, 4026854, 7077149 and 1 more].
3alpha,7alpha-dihydroxy-5beta-cholestan-26-oic acid is used to produce 3alpha,7alpha-dihydroxy-5beta-cholestan-26-oyl-CoA [PMID 10479480, 10749848, 11980911].
5beta-cholestane-3alpha,7alpha,12alpha,26-tetrol is used to produce 3alpha,7alpha,12alpha-trihydroxy-5beta-cholestan-26-al [PMID 1708392, 9660774]; 5beta-cyprinol sulfate.
hydrogen donor is used to produce 25-hydroxycholesterol, hydrogen acceptor.
7alpha-hydroxycholesterol is used to produce 7alpha-hydroxycholest-4-en-3-one [PMID 11067870, 12679481].
7alpha-hydroxycholest-4-en-3-one is used to produce 7alpha,12alpha-dihydroxycholest-4-en-3-one [PMID 1400444, 10051404].
diphosphate(4-) is used to produce ATP, Coenzyme A, cholic acid.
Each of 3alpha,7alpha,12alpha-trihydroxy-5beta-cholestan-26-oic acid, 3alpha,7alpha,12alpha,24-tetrahydroxy-5beta-cholestan-26-oyl-CoA is used to produce 3alpha,7alpha,12alpha-trihydroxy-24-oxo-5beta-cholestan-26-oyl-CoA.
7alpha,26-dihydroxycholesterol is used to produce 7 α,26-Dihydroxy-4-cholesten-3-one.
7alpha,12alpha-dihydroxy-5beta-cholestan-3-one is used to produce 5beta-cholestane-3alpha,7alpha,12alpha-triol [PMID 1591235, 3459552, 11158055, 12543708].
7alpha-hydroxy-5beta-cholestan-3-one is used to produce 7alpha-hydroxycholest-4-en-3-one; 5beta-cholestane-3alpha,7alpha-diol [PMID 1554355, 1591235, 3459552, 11158055, 12543708].
3alpha,7alpha,12alpha-trihydroxy-24-oxo-5beta-cholestan-26-oyl-CoA is used to produce 3alpha,7alpha,12alpha-trihydroxy-5beta-cholest-24-en-26-oyl-CoA, choloyl-CoA, electron donor; propionyl-CoA [PMID 1703300, 10706581, 12543708].
3alpha,7alpha-dihydroxy-5beta-cholest-24-enoyl-CoA is used to produce 3alpha,7alpha,24-trihydroxy-5beta-cholestan-26-oyl-CoA [PMID 8902629, 11181649, 16766224].
3alpha,7alpha,24-trihydroxy-5beta-cholestan-26-oyl-CoA is used to produce chenodeoxycholoyl-CoA.
3alpha,7alpha-dihydroxy-5beta-cholestan-26-al is used to produce 3alpha,7alpha-dihydroxy-5beta-cholestan-26-oic acid [PMID 1708392, 8155713, 9538213, 9660774, 11182138].
3alpha,7alpha,12alpha-trihydroxy-5beta-cholest-24-en-26-oyl-CoA is used to produce 3alpha,7alpha,12alpha,24-tetrahydroxy-5beta-cholestan-26-oyl-CoA [PMID 11330072].
5beta-cholestane-3alpha,7alpha-diol is used to produce 5beta-cholestane-3alpha,7alpha,26-triol [PMID 1708392, 2019602, 9660774].
7alpha,12alpha-dihydroxycholest-4-en-3-one is used to produce 7alpha,12alpha-dihydroxy-5beta-cholestan-3-one [PMID 7508385, 12543708].
5beta-cholestane-3alpha,7alpha,26-triol is used to produce 3alpha,7alpha-dihydroxy-5beta-cholestan-26-al [PMID 1708392, 5487878, 6338006, 6379302, 9660774].
chenodeoxycholoyl-CoA is used to produce chenodeoxycholic acid, glycochenodeoxycholic acid, glycocholate, taurochenodeoxycholic acid.
(24S)-24-hydroxycholesterol is used to produce 24R-cholest-5-en-3beta,7-alpha,24-triol.
25-hydroxycholesterol is used to produce 7alpha,25-dihydroxycholesterol [PMID 10588945].
(25R)-cholest-5-ene-3beta,26-diol is used to produce 3beta-hydroxycholest-5-en-26-oic acid, 7alpha,26-dihydroxycholesterol.
3beta-hydroxycholest-5-en-26-oic acid is used to produce 3beta,7alpha-Dihydroxy-5-cholestenoate.
3beta,7alpha-Dihydroxy-5-cholestenoate is used to produce 7alpha-hydroxy-3-oxo-4-cholestenoic acid.
ACOX2 controls production of electron donor; 3alpha,7alpha-dihydroxy-5beta-cholest-24-enoyl-CoA [PMID 8387517, 8943006]; 3alpha,7alpha,12alpha-trihydroxy-5beta-cholest-24-en-26-oyl-CoA [PMID 8387517, 8943006, 10709654].
AKR1C4 controls production of 5beta-cholestane-3alpha,7alpha,12alpha-triol, 5beta-cholestane-3alpha,7alpha-diol [PMID 11158055, 12543708].
AKR1D1 controls production of 7alpha-hydroxycholest-4-en-3-one; 7alpha,12alpha-dihydroxy-5beta-cholestan-3-one [PMID 7508385, 12543708].
BAAT controls production of Coenzyme A, glycochenodeoxycholic acid, taurocholic acid; glycocholate, taurochenodeoxycholic acid [PMID 2037576, 8034703, 10884298, 11980911, 12543708, 12663868 and 1 more].
CH25H controls production of hydrogen acceptor; 25-hydroxycholesterol [PMID 9852097].
CYP27A1 controls production of 3alpha,7alpha,12alpha-trihydroxy-5beta-cholestan-26-al, 3alpha,7alpha-dihydroxy-5beta-cholestan-26-al, 3alpha,7alpha-dihydroxy-5beta-cholestan-26-oic acid [PMID 1708392, 9660774]; 5beta-cholestane-3alpha,7alpha,12alpha,26-tetrol, 5beta-cholestane-3alpha,7alpha,26-triol [PMID 1708392, 2019602, 9660774]; 3alpha,7alpha,12alpha-trihydroxy-5beta-cholestan-26-oic acid [PMID 1708392, 9210654, 9660774]; 3beta-hydroxycholest-5-en-26-oic acid [PMID 8078928, 9215552, 9660774, 14622972].
CYP39A1 controls production of 24R-cholest-5-en-3beta,7-alpha,24-triol.
CYP46A1 controls production of (24S)-24-hydroxycholesterol [PMID 10377398, 11969205, 14640697, 19286353].
CYP7A1 controls production of 7alpha-hydroxycholesterol [PMID 2384150, 12093894, 12543708, 21147774]; 7alpha,26-dihydroxycholesterol [PMID 9802883, 10588945].
CYP7B1 controls production of 7alpha,26-dihydroxycholesterol [PMID 9802883, 10588945]; 7alpha,25-dihydroxycholesterol [PMID 10588945]; (25R)-cholest-5-ene-3beta,26-diol, 3beta,7alpha-Dihydroxy-5-cholestenoate.
CYP8B1 controls production of 7alpha,12alpha-dihydroxycholest-4-en-3-one [PMID 1400444, 10051404].
HSD17B4 controls production of 3alpha,7alpha,12alpha-trihydroxy-24-oxo-5beta-cholestan-26-oyl-CoA, 3alpha,7alpha,24-trihydroxy-5beta-cholestan-26-oyl-CoA [PMID 8902629, 16766224]; 3alpha,7alpha,12alpha,24-tetrahydroxy-5beta-cholestan-26-oyl-CoA, chenodeoxycholoyl-CoA.
HSD3B7 controls production of 7 α,26-Dihydroxy-4-cholesten-3-one, 7alpha-hydroxy-3-oxo-4-cholestenoic acid; 7alpha-hydroxycholest-4-en-3-one [PMID 11067870, 12679481].
LIPA controls production of cholesterol, hexadecanoic acid.
SCP2 controls production of choloyl-CoA; propionyl-CoA [PMID 1703300, 8656081, 9245689, 10706581, 11734571, 12543708 and 1 more].
SLC27A5 controls production of 3alpha,7alpha,12alpha-trihydroxy-24-oxo-5beta-cholestan-26-oyl-CoA, ATP, Coenzyme A, chenodeoxycholic acid, cholic acid; 3alpha,7alpha-dihydroxy-5beta-cholestan-26-oyl-CoA [PMID 10479480, 10749848, 11980911].
Coenzyme A reacts with 3alpha,7alpha,12alpha-trihydroxy-24-oxo-5beta-cholestan-26-oyl-CoA, 3alpha,7alpha,12alpha-trihydroxy-5beta-cholestan-26-oic acid, 3alpha,7alpha-dihydroxy-5beta-cholestan-26-oic acid.
acceptor reacts with 3alpha,7alpha,12alpha-trihydroxy-24-oxo-5beta-cholestan-26-oyl-CoA.
glycine reacts with choloyl-CoA; chenodeoxycholoyl-CoA [PMID 6884990, 12810727].
choloyl-CoA reacts with diphosphate(4-), taurine.
taurine reacts with chenodeoxycholoyl-CoA [PMID 11980911].
cholesterol reacts with hydrogen donor.
cholic acid reacts with chenodeoxycholoyl-CoA.